Target: GLE1
Organism: Homo sapiens
Identifier: Q53GS7
Protein name: mRNA export factor GLE1

Regulation collected from pathway and interaction resources:
1. MAPK1 (Mitogen-activated protein kinase 1) acts on GLE1 [PhosphoSite; PMID 30429220]
2. Signalling regulators without a cited paper, each acts on GLE1: GSK3B, MAPK3, MAPK8 [PhosphoSite]
3. Phosphorylation at Ser88 by MAPK3 [PhosphoSite]; GSK3B [PhosphoSite]; MAPK1 [PhosphoSite]; MAPK8 [PhosphoSite]
4. Phosphorylation at Ser92 by MAPK3 [PhosphoSite]; GSK3B [PhosphoSite]; MAPK1 [PhosphoSite]; MAPK8 [PhosphoSite]
5. Phosphorylation at Ser93 by MAPK3 [PhosphoSite]; GSK3B [PhosphoSite]; MAPK1 [PhosphoSite]; MAPK8 [PhosphoSite]
6. Phosphorylation at Ser99 by MAPK3 [PhosphoSite]; GSK3B [PhosphoSite]; MAPK1 [PhosphoSite]; MAPK8 [PhosphoSite]
7. Phosphorylation at Thr102 by MAPK3 [PhosphoSite]; GSK3B [PhosphoSite]; MAPK1 [PhosphoSite]; MAPK8 [PhosphoSite]
8. Binding partners, no direction known: EIF3F [HINT, Lit-BM-17, SPIKE; PMID 18724935, 24243016]; GLE1 [HINT, Lit-BM-17; PMID 24243016, 29899397]; NUP155 [HINT, HPRD, Lit-BM-17, SPIKE; PMID 14645504, 24243016, 29899397, 16189514]; NUP42 [HINT, HPRD; PMID 29899397, 33961781, 16000379]

Intercellular roles and location: ecm, intracellular